15-epi-lipoxin biosynthesis

Organisms with evidence: Homo sapiens
Source: MetaCyc
The source copy stores no step order; order and directions below are inferred from shared metabolites.

Identifier: PWY66-393
Synonyms: aspirin-triggered lipoxin biosynthesis
Pathway class: Specialized Pro-resolving Mediators Biosynthesis
Expected taxonomic range: Mammalia

Reaction steps:
1. arachidonate + oxygen + a reduced unknown electron carrier => (15R)-hydroxyicosapentaenoate + H2O + an oxidized unknown electron carrier (EC 1.14.99.-; RXN66-487)
   enzyme: 15R-HETE synthase [Homo sapiens], encoded by PTGS2 (P35354); located in membrane, cytoplasm
2. (15R)-hydroxyicosapentaenoate + oxygen => (5S,6E,8Z,11Z,13E,15R)-5-hydroperoxy-15-hydroxyicosa-6,8,11,13-tetraenoate (EC 1.13.11.34; RXN-20580)
   enzyme: (15R)-hydroxyicosapentaenoate 5-lipoxygenase [Homo sapiens], encoded by ALOX5 (P09917)
3. (5S,6E,8Z,11Z,13E,15R)-5-hydroperoxy-15-hydroxyicosa-6,8,11,13-tetraenoate => (7E,9E,11Z,13E,15R)-(5S,6S)-5,6-epoxyicosa-15-hydroxy-7,9,11,13-tetraenoate + H2O (EC 1.13.11.34; RXN-20581)
   enzyme: (15R)-hydroxyarachidonate 5-lipoxygenase [Homo sapiens], encoded by ALOX5 (P09917)
4. (7E,9E,11Z,13E,15R)-(5S,6S)-5,6-epoxyicosa-15-hydroxy-7,9,11,13-tetraenoate + H2O => 15 epi-lipoxin B4 (RXN66-489)
   no enzyme is linked to this step in the database
5. (7E,9E,11Z,13E,15R)-(5S,6S)-5,6-epoxyicosa-15-hydroxy-7,9,11,13-tetraenoate + H2O => 15 epi-lipoxin A4 (RXN66-488)
   no enzyme is linked to this step in the database
   follows step 3

Genes (2): PTGS2, ALOX5
